Curated chemical-gene interactions, Comparative Toxicogenomics Database
Organism: Echinococcus granulosus

The compound results in increased expression of protein:
- CASP1, CASP3 (PMID 21365454)

Effects on cell and tissue processes:
- the compound results in increased apoptotic process (PMID 21365454)

Compound: Hydrogen Peroxide (MeSH D006861)
